Pathway figure: Glucocorticoids coordinate macrophage metabolism through the regulation of the tricarboxylic acid cycle
Paper: Glucocorticoids coordinate macrophage metabolism through the regulation of the tricarboxylic acid cycle. Ulrich Stifel, et al. Mol Metab. 2022 Mar;57:101424. PMC8783148, F3

Caption: TCA Cycle Anaplerosis is Promoted by Glucocorticoids. Metabolic flux through (A) the glycolytic pathway, tricarboxylic acid pathway, and (B) pentose phosphate pathway was analyzed by GC/MS after macrophages were treated for 24 h with vehicle, LPS (100 ng/ml), or LPS + Dex (100 nM) and incubated with labeled glucose and glutamine. Cells from 7 mice were combined into two replicates. Data were presented as z-scores and graphical representation of the pathways.
